Organism: Homo sapiens
Category: Drug Action

## Compounds and other labels in the diagram
Phenylbutazone

Pathway: Phenylbutazone Drug Metabolism Action Pathway (PW144919)